Relations of Homo sapiens CD46 in Comparative Toxicogenomics Database, through Pathway Commons
Pathway Commons computed the links between genes from records about chemicals. Many just mean that two genes share a chemical or a treatment in the cited papers.

CD46 has its expression controlled by AHR [PMID 22553215]; CYP1A1 [PMID 22553215]; IL1B; NOG [PMID 27188386].
CD46 is affected by CGP 52608 [PMID 28238834]; Copper [PMID 24690739]; FR900359 [PMID 37730182]; N(alpha)-methyl-L-tryptophan [PMID 31054353]; Nicotine [PMID 16949557]; Resveratrol [PMID 23557933]; abiraterone [PMID 30185663]; aflatoxin B1 [PMID 27153756]; all-trans-retinoic acid [PMID 33167477]; aristolochic acid A [PMID 33212167]; benzo[a]pyrene diol epoxide I [PMID 20018196]; bisphenol A [PMID 33670352]; cannabidiol [PMID 27932991]; cisplatin [PMID 27392435]; cobalt dichloride [PMID 19320972]; copper(II) sulfate [PMID 19549813]; cyclosporin A [PMID 25562108]; dicrotophos [PMID 28302478]; disulfiram [PMID 24690739]; dorsomorphin [PMID 27188386]; doxorubicin [PMID 29803840]; enzalutamide [PMID 30185663]; hydrogen peroxide [PMID 20044591]; nickel atom [PMID 14575637]; perfluorooctane-1-sulfonic acid [PMID 27153767].
CD46 is affected by perfluorooctanoic acid [PMID 26879310]; quercetin [PMID 21632981]; sulindac sulfide [PMID 16184548]; tert-butyl hydroperoxide [PMID 15336504]; titanium dioxide [PMID 19695317]; trichostatin A [PMID 14575637]; valproic acid [PMID 23179753, 25979313, 26272509, 27188386, 28001369]; vorinostat [PMID 27188386].
CD46 is in a complex with RORA.